Regulon: CelR regulon
Species: Photobacterium profundum SS9
Database: RegPrecise 3
Biological process: Cellobiose utilization
Effector: Cellobiose-6-phosphate
Regulator family: LacI
Regulator locus tag: PBPRA0499
Regulog: CelR - Vibrionales
Regulator type: Transcription factor
Regulation mode: repressor
Size: 7 genes in 2 operons
Method: comparative genomics reconstruction; positions are relative to the first gene's start codon

Regulated operons:
Operon celG
  Site: AAGCGCAACCGGTTGCGCGA at -286 (score 6.4)
  celG (PBPRA0494): oligosaccharide deacetylase
Operon celB-celD-bglA-celE-celR-celR
  Site: TCGCGCAACCGGTTGCGCTT at -150 (score 6.7)
  celB (PBPRA0495): PTS system, cellobiose-specific IIB component (EC 2.7.1.69)
  celD (PBPRA0496): PTS system, cellobiose-specific IIC component (EC 2.7.1.69)
  bglA (PBPRA0497): 6-phospho-beta-glucosidase (EC 3.2.1.86)
  celE (PBPRA0498): Cellobiose phosphotransferase system YdjC-like protein
  celR (PBPRA0499): Transcriptional regulator for cellobiose utilization, LacI family
  celR (PBPRA0500): Transcriptional regulator for cellobiose utilization, LacI family
